EC 3.1.3.87: 2-hydroxy-3-keto-5-methylthiopentenyl-1-phosphate phosphatase

Other names: HK-MTPenyl-1-P phosphatase
Class: Hydrolases (EC 3.-.-.-) > Acting on ester bonds (EC 3.1.-.-) > Phosphoric monoester hydrolases (EC 3.1.3.-)
Reaction catalysed:
- 2-hydroxy-5-methylsulfanyl-3-oxopent-1-enyl phosphate + H2O = 1,2-dihydroxy-5-(methylsulfanyl)pent-1-en-3-one + phosphate
Rhea reactions: 2-hydroxy-5-methylsulfanyl-3-oxopent-1-enyl phosphate + H2O = 1,2-dihydroxy-5-(methylsulfanyl)pent-1-en-3-one + phosphate (RHEA:14481)
Comments:
- The enzyme participates in the methionine salvage pathway in Bacillus subtilis.
- In some species a single bifunctional enzyme, EC 3.1.3.77, catalyzes both this reaction and that of EC 5.3.2.5.
- Formerly EC 3.1.3.n4.
Cofactors recorded on its proteins: Zn(2+) (1)
Pathways recorded on its proteins:
- Amino-acid biosynthesis; L-methionine biosynthesis via salvage pathway; L-methionine from S-methyl-5-thio-alpha-D-ribose 1-phosphate (29)

Swiss-Prot proteins (28 in 28 organisms):
- Bacillus anthracis: mtnX (Q81MJ1)
- Bacillus anthracis (strain A0248): mtnX (C3P746)
- Bacillus anthracis (strain CDC 684 / NRRL 3495): mtnX (C3LIA7)
- Bacillus cereus (strain 03BB102): mtnX (C1EQR2)
- Bacillus cereus (strain AH187): mtnX (B7HN15)
- Bacillus cereus (strain AH820): mtnX (B7JL17)
- Bacillus cereus (strain ATCC 10987 / NRS 248): mtnX (Q731R1)
- Bacillus cereus (strain ATCC 14579 / DSM 31 / CCUG 7414 / JCM 2152 / NBRC 15305 / NCIMB 9373 / NCTC 2599 / NRRL B-3711): mtnX (Q819E7)
- Bacillus cereus (strain B4264): mtnX (B7H928)
- Bacillus cereus (strain G9842): mtnX (B7IWE9)
- Bacillus cereus (strain Q1): mtnX (B9IWQ0)
- Bacillus cereus (strain ZK / E33L): mtnX (Q635P2)
- Bacillus cytotoxicus (strain DSM 22905 / CIP 110041 / 391-98 / NVH 391-98): mtnX (A7GS61)
- Bacillus licheniformis (strain ATCC 14580 / DSM 13 / JCM 2505 / CCUG 7422 / NBRC 12200 / NCIMB 9375 / NCTC 10341 / NRRL NRS-1264 / Gibson 46): mtnB/mtnX (Q65KJ7)
- Bacillus mycoides (strain KBAB4) (Bacillus weihenstephanensis): mtnX (A9VFE0)
- Bacillus pumilus (strain SAFR-032): mtnX (A8FCG9)
- Bacillus subtilis (strain 168): mtnX (O31667)
- Bacillus thuringiensis (strain Al Hakam): mtnX (A0RI43)
- Bacillus thuringiensis subsp. konkukian (strain 97-27): mtnX (Q6HEC8)
- Bacillus velezensis (strain DSM 23117 / BGSC 10A6 / LMG 26770 / FZB42) (Bacillus amyloliquefaciens subsp. plantarum): mtnX (A7Z3X5)
- Brevibacillus brevis (strain 47 / JCM 6285 / NBRC 100599): mtnX (C0ZL41)
- Exiguobacterium artemiae (strain DSM 17290 / CCUG 55495 / CIP 109462 / JCM 13490 / 255-15) (Exiguobacterium sibiricum): mtnX (B1YIY1)
- Exiguobacterium sp. (strain ATCC BAA-1283 / AT1b): mtnX (C4KZ51)
- Geobacillus kaustophilus (strain HTA426): mtnX (Q5L1E1)
- Geobacillus thermodenitrificans (strain NG80-2): mtnX (A4ILL6)
- Lysinibacillus sphaericus (strain C3-41): mtnX (B1HYT5)
- Microcystis aeruginosa: mtnX (A8YIE1)
- Microcystis aeruginosa (strain NIES-843 / IAM M-2473): mtnX (B0JX47)
